Location of lipid raft-associated proteins

Organism: Plasmodium falciparum 3D7
Source: Malaria Parasite Metabolic Pathways (MPMP)

Proteins in the map:
- AMA-1: PF3D7_1133400 (apical membrane antigen 1)
- CDPK1: PF3D7_0217500 (Calcium-dependent protein kinases; CDPK1)
- EBA-140: PF3D7_1301600 (erythrocyte binding antigen-140)
- EBA-175: PF3D7_0731500 (erythrocyte binding antigen-175)
- EBA-181: PF3D7_0102500 (erythrocyte binding antigen-181)
- ETRAMP10.2: PF3D7_1033200 (early transcribed membrane protein 10.2)
- Exp-1: PF3D7_1121600 (parasitophorous vacuole membrane antigen QF 116 exported protein 1 circumsporozoite-related antigen)
- Exp-2: PF3D7_1471100 (exported protein 2)
- GAP50: PF3D7_0918000 (glideosome-associated protein 50 secreted acid phosphatase)
- GAPM1: PF3D7_1323700 (glideosome associated protein with multiple membrane spans 1)
- HT: PF3D7_0204700 (Sugar transporter)
- MSP-1: PF3D7_0930300 (merozoite surface protein 1)
- MSP-2: PF3D7_0206800 (merozoite surface protein 2)
- MSP-3: PF3D7_1035400 (merozoite surface protein 3)
- MSP-4: PF3D7_0207000 (merozoite surface protein 4)
- MSP-5: PF3D7_0206900 (merozoite surface protein 5)
- MSP-7: PF3D7_1334300 (MSP7-like protein)
- MSRP1: PF3D7_1335000 (MSP7-like protein)
- Pf113: PF3D7_1420700 (surface protein P113)
- Pf12: PF3D7_0612700 (6-cysteine protein p12)
- Pf34: PF3D7_0419700 (apical merozoite protein)
- Pf38: PF3D7_0508000 (6-cysteine protein)
- Pf41: PF3D7_0404900 (6-cysteine protein)
- Pf92: PF3D7_1364100 (6-cysteine protein p92)
- prohibitin: PF3D7_0829200 (prohibitin, putative)
- prohibitin: PF3D7_1014700 (prohibitin 2, putative)
- PTEX150: PF3D7_1436300 (translocon component PTEX150)
- RAMA: PF3D7_0707300 (rhoptry-associated membrane antigen)
- RAP1: PF3D7_1410400 (rhoptry-associated protein 1)
- RAP2: PF3D7_0501600 (rhoptry-associated protein 2)
- RAP3: PF3D7_0501500 (rhoptry-associated protein 3)
- Rh1: PF3D7_0402300 (reticulocyte binding protein homologue 1 normocyte binding protein 1)
- Rh2a: PF3D7_1335400 (reticulocyte binding protein 2 homologue a)
- Rh2b: PF3D7_1335300 (reticulocyte binding protein 2 homologue b, ALKBH5)
- Rh4: PF3D7_0424200 (reticulocyte binding protein homologue 4)
- RhopH1: PF3D7_0831600 (cytoadherence linked asexual protein 8)
- RhopH2: PF3D7_0929400 (high molecular weight rhoptry protein 2)
- RhopH3: PF3D7_0905400 (high molecular weight rhoptry protein 3)
- RON3: PF3D7_1252100 (rhoptry neck protein 3)
- SERA5: PF3D7_0207500 (serine repeat antigen 6)
- SERA6: PF3D7_0207600 (serine repeat antigen 5)

Category: Physiology > Protein Export
